MNXR192755: (+)-pinoresinol:azurin oxidoreductase

Reaction: (+)-6-hydroxypinoresinol (MNXM1112445) + 2 Reduced azurin (MNXM734752) = (+)-pinoresinol (MNXM5999) + 2 Oxidized azurin (MNXM731168) + H2O (WATER)
Not balanced or not checked.
Compounds:
- (+)-6-hydroxypinoresinol (MNXM1112445; chebi:155844), C20H22O7, charge 0, SMILES COC1=C(O)C=CC([C@H]2OC[C@H]3[C@@H]2CO[C@]3(O)C2=CC(OC)=C(O)C=C2)=C1
- Reduced azurin (MNXM734752; keggC:C05358)
- (+)-pinoresinol (MNXM5999; chebi:40), C20H22O6, charge 0, SMILES COC1=C(O)C=CC([C@H]2OC[C@H]3[C@@H]2CO[C@@H]3C2=CC(OC)=C(O)C=C2)=C1
- Oxidized azurin (MNXM731168; keggC:C05357)
- H2O (WATER; mnx:WATER), H2O, charge 0, SMILES [H]O[H]
EC numbers: 1.17.9.2 ((+)-pinoresinol hydroxylase)

The same reaction in each source database:
- KEGG R12653 ((+)-pinoresinol:azurin oxidoreductase): (+)-Pinoresinol + 2 Oxidized azurin + H2O <=> (+)-6-Hydroxypinoresinol + 2 Reduced azurin + 2 H+
